NR4A3 (nuclear receptor subfamily 4 group A member 3)
Homo sapiens, OmniPath curated transcription factor targets

Targets, with the resources that list them (3):
- PPARG (peroxisome proliferator activated receptor gamma): CollecTRI, DoRothEA, ExTRI, GEREDB, NTNU.Curated, TRRUST; PMID 18855877
- BBC3 (BCL2 binding component 3): CollecTRI, SIGNOR; PMID 30455429
- BAX (BCL2 associated X, apoptosis regulator): CollecTRI, SIGNOR; PMID 30455429
